MNXR116186: reaction in the MetaNetX namespace

Reaction: 3 sulfur + 3 H2O = 2 hydrogen sulfide + 4 H(+) + sulfite
Mass and charge balanced.
Compounds:
- sulfur (MNXM1107418; chebi:26833), S, charge 0, SMILES S
- H2O (WATER; mnx:WATER), H2O, charge 0, SMILES [H]O[H]
- hydrogen sulfide (MNXM1366460; chebi:29919), HS, charge -1, SMILES [H][S-]
- H(+) (MNXM1; mnx:PROTON), H, charge 1, SMILES [H+]
- sulfite (MNXM726339; chebi:17359), O3S, charge -2, SMILES O=S([O-])[O-]

The same reaction in each source database:
- MetaCyc R164-RXN: 3 sulfur(0) + 3 H2O => sulfite + 2 hydrogen sulfide + 2 H+
